betaggt-II, beta subunit of type II geranylgeranyl transferase (Drosophila melanogaster)

Lipid-related gene in the LIPID MAPS Proteome Database (LMP008843). Gene ID 47757. UniProt Q9XZ68.

Synonyms: betaggt; betaggt II; CG18627; Dmel\CG18627; GGT-II beta; RabGGTbeta
Map Location: 23C1-23C1
GO function: CAAX-protein geranylgeranyltransferase activity (IEA); Rab geranylgeranyltransferase activity (IEA)
GO process: protein geranylgeranylation (IEA)
GO component: Rab-protein geranylgeranyltransferase complex (IDA)
Domains: Geranylgeranyl transferase type-2 subunit beta; Prenyltransferase/squalene oxidase; Terpenoid cyclases/protein prenyltransferase alpha-alpha toroid